Ortholog: basic helix-loop-helix transcription factor family protein
KEGG ortholog K28363

## Functional classification
  KEGG Orthology (KO) > Brite Hierarchies > Protein families: genetic information processing > Transcription factors
  Transcription factors > Eukaryotic type > Basic helix-loop-helix (bHLH) > HLH domain only

## Genes in model organisms
  Arabidopsis thaliana (thale cress): EGL3, ATMYC1, TT8, GL3
  Oryza sativa japonica (Japanese rice): 107275794, 4323849, 4323850, 4336634, 4336636, 4350228

## References
  Bernhardt C et al. The bHLH genes GLABRA3 (GL3) and ENHANCER OF GLABRA3 (EGL3) specify epidermal cell fate in the Arabidopsis root. Development 130:6431-9 (2003) PMID:14627722
  Zhang F et al. A network of redundant bHLH proteins functions in all TTG1-dependent pathways of Arabidopsis. Development 130:4859-69 (2003) PMID:12917293
  Morohashi K and Grotewold E. A systems approach reveals regulatory circuitry for Arabidopsis trichome initiation by the GL3 and GL1 selectors. PLoS Genet 5:e1000396 (2009) PMID:19247443
  Buck MJ and Atchley WR. Phylogenetic analysis of plant basic helix-loop-helix proteins. J Mol Evol 56:742-50 (2003) PMID:12911037
  Toledo-Ortiz G et al. The Arabidopsis basic/helix-loop-helix transcription factor family. Plant Cell 15:1749-70 (2003) PMID:12897250
